Reaction: FSKQ-N-(2,4-dinitrophenyl)ethylenediamine (MNXM162473) + 2-Aminobenzoyl-KFR (MNXM164110) = 2-Aminobenzoyl-KFRFSKQ-N-(2,4-dinitrophenyl)ethylenediamine (MNXM165739) + H2O (WATER)
Not balanced or not checked.
Compounds:
- FSKQ-N-(2,4-dinitrophenyl)ethylenediamine (MNXM162473; sabiorkM:25747)
- 2-Aminobenzoyl-KFR (MNXM164110; sabiorkM:25740)
- 2-Aminobenzoyl-KFRFSKQ-N-(2,4-dinitrophenyl)ethylenediamine (MNXM165739; sabiorkM:26733)
- H2O (WATER; mnx:WATER), H2O, charge 0, SMILES [H]O[H]

The same reaction in each source database:
- SABIO-RK: H2O + 2-Aminobenzoyl-KFRFSKQ-N-(2,4-dinitrophenyl)ethylenediamine = 2-Aminobenzoyl-KFR + FSKQ-N-(2,4-dinitrophenyl)ethylenediamine

Names: cruzipain
EC numbers: 3.4.22.51 (cruzipain)
Source identifiers: SABIO-RK 11601
MetaNetX MNXR130634
